# CD147-gamma-secretase complex (APH-1a, PS-1, PEN-2, NCT variant)

Organism: Homo sapiens

## Subunits
Gamma-secretase subunit APH-1A (APH1A, UniProt Q96BI3). Essential subunit of the gamma-secretase complex, an endoprotease complex that catalyzes the intramembrane cleavage of integral proteins such as Notch receptors and APP (beta-amyloid precursor protein). It probably represents a stabilizing cofactor for the presenilin homodimer that promotes the formation of a stable complex.
Basigin (BSG, UniProt P35613). Plays an important role in targeting the monocarboxylate transporters SLC16A1, SLC16A3 and SLC16A8 to the plasma membrane. Plays pivotal roles in spermatogenesis, embryo implantation, neural network formation and tumor progression. Stimulates adjacent fibroblasts to produce matrix metalloproteinases (MMPS). Seems to be a receptor for oligomannosidic glycans. In vitro, promotes outgrowth of astrocytic processes.
Nicastrin (NCSTN, UniProt Q92542). Essential subunit of the gamma-secretase complex, an endoprotease complex that catalyzes the intramembrane cleavage of integral membrane proteins such as Notch receptors and APP (beta-amyloid precursor protein). It probably represents a stabilizing cofactor required for the assembly of the gamma-secretase complex.
Presenilin-1 (PSEN1, UniProt P49768), EC 3.4.23.-. Probable catalytic subunit of the gamma-secretase complex, an endoprotease complex that catalyzes the intramembrane cleavage of integral membrane proteins such as Notch receptors and APP (beta-amyloid precursor protein). Requires the other members of the gamma-secretase complex to have a protease activity. May play a role in intracellular signaling and gene expression or in linking chromatin to the nuclear membrane. Stimulates cell-cell adhesion though its association with the E-cadherin/catenin complex. Under conditions of apoptosis or calcium influx, cleaves E-cadherin promoting the disassembly of the E-cadherin/catenin complex and increasing the pool of cytoplasmic beta-catenin, thus negatively regulating Wnt signaling. May also play a role in hematopoiesis
Gamma-secretase subunit PEN-2 (PSENEN, UniProt Q9NZ42). Essential subunit of the gamma-secretase complex, an endoprotease complex that catalyzes the intramembrane cleavage of integral membrane proteins such as Notch receptors and APP (beta-amyloid precursor protein). Probably represents the last step of maturation of gamma-secretase, facilitating endoproteolysis of presenilin and conferring gamma-secretase activity.